Genome editing using designer nucleases (DN): (A) Targeting of the DN to the coding region of a gene promotes the formation of a DSB which is typically repaired via NHEJ
DNA Damage: From Threat to Treatment. Antonio Carusillo, et al. Cells. 2020 Jul;9(7):1665. PMC7408370, F3

Genome editing using designer nucleases (DN): (A) Targeting of the DN to the coding region of a gene promotes the formation of a DSB which is typically repaired via NHEJ. The subsequent formation of indel mutations (grey box) may generate a premature stop codon, eventually leading to gene inactivation. (B) DN can be targeted to regulatory elements (RE) in order to disrupt the binding site of an activating transcription factor (TF). As a result, downstream gene transcription might be reduced or abolished in a cell-specific fashion as described in . (C) Two DNs can be directed to sites flanking an exon containing a non-sense mutation for its deletion. The resulting gene might result in the generation of a truncated, albeit partially functional, protein. (D) Targeting of a DN in proximity of a genetic mutation and simultaneous delivery of a donor template harboring the correct genetic sequence might result in precise gene editing via harnessing of the homology directed repair pathway.
